Organism: Homo sapiens
Source: miRTarBase
Content: experimentally tested microRNA to target interactions; genes are those of the organism named

Weak evidence from HITS-CLIP, PMID 19536157 (1):
- VAMP1 (vesicle associated membrane protein 1)

Weak evidence from HITS-CLIP, PMID 23824327 (2):
TET3, ANKRD33B

Weak evidence from PAR-CLIP, PMID 20371350 (1):
PODXL

Weak evidence from PAR-CLIP, PMID 26701625 (3):
AKT1S1, ARHGDIA, SEPTIN9

Weak evidence from PAR-CLIP, PMID 27292025 (1):
- RAB5C (RAB5C, member RAS oncogene family)

Weak evidence from qRT-PCR, PMID 34101338 (1):
- ITGA5 (integrin subunit alpha 5)

microRNA: hsa-miR-3677-3p
